Curated chemical-gene interactions, Comparative Toxicogenomics Database
Organism: Mus musculus

The compound results in decreased expression of mRNA:
- Mir132, Mir138-1, Mir1894, Mir1902, Mir1964, Mir219b, Mir295, Mir301b, Mir3058, Mir3060, Mir325, Mir344b, Mir344f, Mir3473d, Mir370, Mir380, Mir382, Mir3966, Mir410, Mir463, Mir489, Mir500, Mir547, Mir551b, Mir743, Mir878, Mir93, Mir98, Mirlet7b, Pigl, Pknox1 (PMID 28818515)
- Flt4, Kdr, Pecam1 (PMID 33122006)

The compound results in increased expression of mRNA:
- Atp6v0e2, Itgb1, Limd2, Mgat5b, Mir690, Mir691, Prkar2a, Sirpb1b, Tfrc, Tmed2 (PMID 28818515)
- Tbxa2r, Tbxas1 (PMID 31470032)
- Mir122 (PMID 28844483)
- Mmp9 (PMID 33122006)

The compound results in increased secretion of protein:
- Hmgb1, Hspd1, Il1b, Il6, Tnf (PMID 31504964)

The compound results in increased activity of protein:
- Gpt (PMID 28818515)
- Mpo (PMID 31504964)

The compound results in decreased expression of protein:
- Lyve1, Pecam1 (PMID 31470032)

The compound results in increased expression of protein:
- Mmp9, Tlr4 (PMID 31504964)

The compound results in increased localization of protein:
- Rela (PMID 31504964)

Interactions in context:
- [TBXA2R protein affects the susceptibility to the compound] which results in increased expression of ALT protein (PMID 31470032)
- [the compound co-treated with Rifampin co-treated with Phenytoin co-treated with PRKDC] results in increased expression of ANXA5 mRNA (PMID 21224054)
- [the compound co-treated with Rifampin co-treated with Phenytoin co-treated with PRKDC] results in decreased expression of ATM mRNA (PMID 21224054)
- [the compound co-treated with Rifampin co-treated with Phenytoin co-treated with PRKDC] results in decreased expression of ATM protein (PMID 21224054)
- [the compound co-treated with Rifampin co-treated with Phenytoin co-treated with PRKDC] results in increased expression of BAX mRNA (PMID 21224054)
- [the compound co-treated with Rifampin co-treated with Phenytoin co-treated with PRKDC] results in increased expression of BCL2L1 mRNA (PMID 21224054)
- [the compound co-treated with Rifampin co-treated with Phenytoin co-treated with PRKDC] results in decreased expression of CCND1 mRNA (PMID 21224054)
- [the compound co-treated with Rifampin co-treated with Phenytoin co-treated with PRKDC] results in increased expression of CCNG1 mRNA (PMID 21224054)
- [the compound co-treated with Rifampin co-treated with Phenytoin co-treated with PRKDC] results in increased expression of CDKN1A mRNA (PMID 21224054)
- [the compound co-treated with Rifampin co-treated with Phenytoin co-treated with PRKDC] results in increased expression of CDKN1A protein (PMID 21224054)
- [the compound co-treated with Rifampin co-treated with Phenytoin co-treated with PRKDC] results in decreased expression of CHEK2 mRNA (PMID 21224054)
- F3 protein promotes the reaction [[the compound co-treated with Lipopolysaccharides] results in increased expression of CXCL1 protein] (PMID 22407844)
- [the compound co-treated with Lipopolysaccharides] results in increased expression of CXCL1 protein (PMID 22407844)
- [the compound co-treated with Rifampin co-treated with Phenytoin co-treated with PRKDC] results in increased expression of CXCL10 mRNA (PMID 21224054)
- [Lipopolysaccharides co-treated with the compound] results in increased expression of CXCL16 protein (PMID 21279329)
- [the compound co-treated with Lipopolysaccharides] results in decreased expression of CXCL16 protein (PMID 21327618)
- [the compound co-treated with Rifampin co-treated with Phenytoin co-treated with PRKDC] results in decreased expression of CYP1B1 mRNA (PMID 21224054)
- [the compound co-treated with Rifampin co-treated with Phenytoin co-treated with PRKDC] results in decreased expression of CYP2A5 mRNA (PMID 21224054)
- [the compound co-treated with Rifampin co-treated with Phenytoin co-treated with PRKDC] results in increased expression of CYP2B10 mRNA (PMID 21224054)
- [the compound co-treated with Rifampin co-treated with Phenytoin co-treated with PRKDC] results in decreased expression of CYP2B9 mRNA (PMID 21224054)
- [the compound co-treated with Rifampin co-treated with Phenytoin co-treated with PRKDC] results in increased expression of CYP3A11 mRNA (PMID 21224054)
- [the compound co-treated with Rifampin co-treated with Phenytoin co-treated with PRKDC] results in increased expression of CYP3A4 protein (PMID 21224054)
- [the compound co-treated with Rifampin co-treated with Phenytoin co-treated with PRKDC] results in decreased expression of CYP4A10 mRNA (PMID 21224054)
- [the compound co-treated with Rifampin co-treated with Phenytoin co-treated with PRKDC] results in decreased expression of CYP4A14 mRNA (PMID 21224054)
- [the compound co-treated with Rifampin co-treated with Phenytoin co-treated with PRKDC] results in decreased expression of CYP7A1 mRNA (PMID 21224054)
- [the compound co-treated with Rifampin co-treated with Phenytoin co-treated with PRKDC] results in increased expression of DDIT3 mRNA (PMID 21224054)
- [the compound co-treated with Rifampin co-treated with Phenytoin co-treated with PRKDC] results in decreased expression of DNAJA1 mRNA (PMID 21224054)
- [the compound co-treated with Rifampin co-treated with Phenytoin co-treated with PRKDC] results in increased expression of E2F1 mRNA (PMID 21224054)
- [the compound co-treated with Rifampin co-treated with Phenytoin co-treated with PRKDC] results in decreased expression of EGR1 mRNA (PMID 21224054)
- F3 protein results in increased susceptibility to [the compound co-treated with Lipopolysaccharides] (PMID 22407844)
- [the compound co-treated with Lipopolysaccharides] results in increased expression of F3 protein (PMID 22407844)
- [the compound co-treated with Rifampin co-treated with Phenytoin co-treated with PRKDC] results in decreased expression of FASL mRNA (PMID 21224054)
- romiplostim inhibits the reaction [the compound results in decreased expression of FLT4 mRNA] (PMID 33122006)
- THPO protein inhibits the reaction [the compound results in decreased expression of FLT4 mRNA] (PMID 33122006)
- [the compound co-treated with Rifampin co-treated with Phenytoin co-treated with PRKDC] results in decreased expression of FMO1 mRNA (PMID 21224054)
- [the compound co-treated with Rifampin co-treated with Phenytoin co-treated with PRKDC] results in decreased expression of FMO4 mRNA (PMID 21224054)
- [the compound co-treated with Rifampin co-treated with Phenytoin co-treated with PRKDC] results in increased expression of GADD45A mRNA (PMID 21224054)
- [the compound co-treated with Rifampin co-treated with Phenytoin co-treated with PRKDC] results in increased expression of GPX2 mRNA (PMID 21224054)
- [the compound co-treated with Rifampin co-treated with Phenytoin co-treated with PRKDC] results in increased expression of GSTM1 protein (PMID 21224054)
- [the compound co-treated with Rifampin co-treated with Phenytoin co-treated with PRKDC] results in increased expression of GSTM3 mRNA (PMID 21224054)
- [the compound co-treated with Rifampin co-treated with Phenytoin co-treated with PRKDC] results in increased expression of HMOX1 mRNA (PMID 21224054)
- [the compound co-treated with Rifampin co-treated with Phenytoin co-treated with PRKDC] results in increased expression of HSPA1L mRNA (PMID 21224054)
- [the compound co-treated with Rifampin co-treated with Phenytoin co-treated with PRKDC] results in increased expression of HSPA8 mRNA (PMID 21224054)
- [the compound co-treated with Rifampin co-treated with Phenytoin co-treated with PRKDC] results in increased expression of HSPB1 mRNA (PMID 21224054)
- [the compound co-treated with Rifampin co-treated with Phenytoin co-treated with PRKDC] results in decreased expression of HSPD1 mRNA (PMID 21224054)
- [the compound co-treated with Rifampin co-treated with Phenytoin co-treated with PRKDC] results in decreased expression of HSPE1 mRNA (PMID 21224054)
- [the compound co-treated with 15-Hydroxy-11 alpha,9 alpha-(epoxymethano)prosta-5,13-dienoic Acid] results in decreased expression of ICAM1 mRNA (PMID 31470032)
- [TBXA2R protein affects the susceptibility to the compound] which affects the expression of ICAM1 mRNA (PMID 31470032)
- [the compound co-treated with Lipopolysaccharides] results in increased secretion of IL10 protein (PMID 21327618)
- [the compound co-treated with Rifampin co-treated with Phenytoin co-treated with PRKDC] results in decreased expression of IL18 mRNA (PMID 21224054)
- [the compound co-treated with Lipopolysaccharides] results in increased secretion of IL1B protein (PMID 21327618)
- [the compound co-treated with Rifampin co-treated with Phenytoin co-treated with PRKDC] results in decreased expression of IL1B mRNA (PMID 21224054)
- [the compound co-treated with Lipopolysaccharides] results in increased secretion of IL6 protein (PMID 21327618)
- [the compound co-treated with Rifampin co-treated with Phenytoin co-treated with PRKDC] results in increased expression of IL6 mRNA (PMID 21224054)
- TF mRNA affects the reaction [[the compound co-treated with Lipopolysaccharides] results in increased secretion of IL6 protein] (PMID 21327618)
- romiplostim inhibits the reaction [the compound results in decreased expression of KDR mRNA] (PMID 33122006)
- THPO protein inhibits the reaction [the compound results in decreased expression of KDR mRNA] (PMID 33122006)
- [the compound co-treated with Lipopolysaccharides] results in increased secretion of LEP protein (PMID 21327618)
- TF mRNA affects the reaction [[the compound co-treated with Lipopolysaccharides] results in increased secretion of LEP protein] (PMID 21327618)
- [the compound co-treated with Rifampin co-treated with Phenytoin co-treated with PRKDC] results in increased expression of MDM2 mRNA (PMID 21224054)
- [the compound co-treated with Rifampin co-treated with Phenytoin co-treated with PRKDC gene mutant form] results in increased expression of MKI67 protein (PMID 21224054)
- [the compound co-treated with 15-Hydroxy-11 alpha,9 alpha-(epoxymethano)prosta-5,13-dienoic Acid] results in decreased expression of MMP2 mRNA (PMID 31470032)
- [TBXA2R protein affects the susceptibility to the compound] which affects the expression of MMP2 mRNA (PMID 31470032)
- romiplostim inhibits the reaction [the compound results in increased expression of MMP9 mRNA] (PMID 33122006)
- [TBXA2R protein affects the susceptibility to the compound] which affects the expression of MMP9 mRNA (PMID 31470032)
- THPO protein inhibits the reaction [the compound results in increased expression of MMP9 mRNA] (PMID 33122006)
- TLR4 gene mutant form inhibits the reaction [the compound results in increased expression of MMP9 protein] (PMID 31504964)
- TLR4 gene mutant form inhibits the reaction [the compound results in increased activity of MPO protein] (PMID 31504964)
- MYD88 gene mutant form results in decreased susceptibility to the compound (PMID 31504964)
- NFE2L2 gene mutant form affects the susceptibility to the compound (PMID 31504964)
- [the compound co-treated with Rifampin co-treated with Phenytoin co-treated with PRKDC] results in increased expression of NOS2 mRNA (PMID 21224054)
- romiplostim inhibits the reaction [the compound results in decreased expression of PECAM1 mRNA] (PMID 33122006)
- TBXA2R protein affects the reaction [the compound results in decreased expression of PECAM1 protein] (PMID 31470032)
- THPO protein inhibits the reaction [the compound results in decreased expression of PECAM1 mRNA] (PMID 33122006)
- POR protein affects the metabolism of the compound (PMID 33033841)
- [the compound co-treated with Rifampin co-treated with Phenytoin co-treated with PRKDC] results in decreased expression of RAD50 mRNA (PMID 21224054)
- [the compound co-treated with Rifampin co-treated with Phenytoin co-treated with PRKDC] results in decreased expression of TNFSF10 mRNA (PMID 21224054)
- [the compound co-treated with Rifampin co-treated with Phenytoin co-treated with PRKDC] results in decreased expression of TRADD mRNA (PMID 21224054)
- [the compound co-treated with Rifampin co-treated with Phenytoin co-treated with PRKDC] results in decreased expression of XRCC4 mRNA (PMID 21224054)
- [the compound co-treated with Rifampin co-treated with Phenytoin co-treated with PRKDC] results in increased expression of SERPINE1 mRNA (PMID 21224054)
- [the compound co-treated with Rifampin co-treated with Phenytoin co-treated with PRKDC] results in increased expression of UNG mRNA (PMID 21224054)
- PRKDC gene mutant form results in increased susceptibility to [Rifampin co-treated with Phenytoin co-treated with the compound] (PMID 21224054)
- TLR4 gene mutant form inhibits the reaction [the compound results in increased localization of RELA protein] (PMID 31504964)
- [the compound co-treated with 15-Hydroxy-11 alpha,9 alpha-(epoxymethano)prosta-5,13-dienoic Acid] results in decreased expression of SERPINE1 mRNA (PMID 31470032)
- [TBXA2R protein affects the susceptibility to the compound] which affects the expression of SERPINE1 mRNA (PMID 31470032)
- TBXA2R protein affects the reaction [the compound results in increased expression of TBXA2R mRNA] (PMID 31470032, 31470032)
- TBXA2R protein affects the susceptibility to the compound (PMID 31470032)
- [Lipopolysaccharides co-treated with the compound] results in increased expression of TF protein (PMID 21279329)
- [the compound co-treated with Lipopolysaccharides] results in increased secretion of TF protein (PMID 21327618)
- THPO protein results in decreased susceptibility to the compound (PMID 33122006)
- TICAM1 gene mutant form results in decreased susceptibility to the compound (PMID 31504964)
- TLR4 gene mutant form results in decreased susceptibility to the compound (PMID 31504964)
- [the compound co-treated with Lipopolysaccharides] results in increased secretion of TNF protein (PMID 21327618)
- [the compound co-treated with Lipopolysaccharides] results in increased secretion of VEGFA protein (PMID 21327618)

Effects on cell and tissue processes:
- F3 protein promotes the reaction [[the compound co-treated with Lipopolysaccharides] results in increased blood coagulation, fibrin clot formation], in Liver (PMID 22407844)
- [the compound co-treated with Lipopolysaccharides] results in increased blood coagulation, fibrin clot formation, in Liver (PMID 22407844)
- the compound results in decreased cellular metabolic process, in Liver, Capillaries, Endothelial Cells, Cells, Cultured (PMID 31470032)
- TBXA2R protein affects the reaction [the compound results in decreased cellular metabolic process], in Liver, Capillaries, Endothelial Cells, Cells, Cultured (PMID 31470032)
- the compound affects glutathione derivative biosynthetic process, in Plasma (PMID 28095673)
- the compound results in increased glutathione derivative biosynthetic process, in Liver (PMID 28095673)
- the compound results in increased L-aspartate:2-oxoglutarate aminotransferase activity, in Serum (PMID 28818515)
- Lipopolysaccharides promotes the reaction [the compound results in decreased leukocyte homeostasis], in Blood (PMID 22407844)
- Lipopolysaccharides promotes the reaction [[the compound results in decreased leukocyte homeostasis] which results in increased negative regulation of lymphocyte differentiation], in Blood (PMID 22407844)
- [the compound co-treated with Lipopolysaccharides] results in decreased leukocyte homeostasis, in Blood (PMID 22407844)
- [[the compound co-treated with Lipopolysaccharides] results in decreased leukocyte homeostasis] which results in increased negative regulation of granulocyte differentiation, in Blood (PMID 22407844)
- [[the compound co-treated with Lipopolysaccharides] results in decreased leukocyte homeostasis] which results in increased negative regulation of lymphocyte differentiation, in Blood (PMID 22407844)
- the compound results in decreased leukocyte homeostasis, in Blood (PMID 22407844)
- [the compound results in decreased leukocyte homeostasis] which results in increased negative regulation of lymphocyte differentiation, in Blood (PMID 22407844)
- the compound results in increased leukocyte migration involved in inflammatory response, in Serum (PMID 28818515)
- liquiritigenin inhibits the reaction [the compound results in increased lipid oxidation], in Liver (PMID 29908794)
- liquiritigenin inhibits the reaction [[the compound results in increased lipid oxidation] which results in increased abundance of Malondialdehyde], in Liver (PMID 29908794)
- liquiritin inhibits the reaction [the compound results in increased lipid oxidation], in Liver (PMID 29908794)
- liquiritin inhibits the reaction [[the compound results in increased lipid oxidation] which results in increased abundance of Malondialdehyde], in Liver (PMID 29908794)
- the compound results in increased lipid oxidation, in Liver (PMID 29908794)
- [the compound results in increased lipid oxidation] which results in increased abundance of Malondialdehyde, in Liver (PMID 29908794)
- NFE2L2 gene mutant form inhibits the reaction [liquiritigenin inhibits the reaction [the compound results in increased lipid oxidation]], in Liver (PMID 29908794)
- NFE2L2 gene mutant form inhibits the reaction [liquiritigenin inhibits the reaction [[the compound results in increased lipid oxidation] which results in increased abundance of Malondialdehyde]], in Liver (PMID 29908794)
- NFE2L2 gene mutant form inhibits the reaction [liquiritin inhibits the reaction [the compound results in increased lipid oxidation]], in Liver (PMID 29908794)
- NFE2L2 gene mutant form inhibits the reaction [liquiritin inhibits the reaction [[the compound results in increased lipid oxidation] which results in increased abundance of Malondialdehyde]], in Liver (PMID 29908794)
- NFE2L2 gene mutant form promotes the reaction [the compound results in increased lipid oxidation], in Liver (PMID 29908794)
- NFE2L2 gene mutant form promotes the reaction [[the compound results in increased lipid oxidation] which results in increased abundance of Malondialdehyde], in Liver (PMID 29908794)
- F3 protein promotes the reaction [[the compound co-treated with Lipopolysaccharides] results in increased lipoprotein oxidation], in Liver (PMID 22407844)
- F3 protein promotes the reaction [[the compound co-treated with Lipopolysaccharides] results in increased lipoprotein oxidation], in Plasma (PMID 22407844)
- F3 protein promotes the reaction [[[the compound co-treated with Lipopolysaccharides] results in increased lipoprotein oxidation] which results in increased abundance of malondialdehyde-low density lipoprotein, mouse], in Liver (PMID 22407844)
- F3 protein promotes the reaction [[[the compound co-treated with Lipopolysaccharides] results in increased lipoprotein oxidation] which results in increased abundance of malondialdehyde-low density lipoprotein, mouse], in Plasma (PMID 22407844)
- [the compound co-treated with Lipopolysaccharides] results in increased lipoprotein oxidation, in Liver (PMID 22407844)
- [the compound co-treated with Lipopolysaccharides] results in increased lipoprotein oxidation, in Plasma (PMID 22407844)
- [[the compound co-treated with Lipopolysaccharides] results in increased lipoprotein oxidation] which results in increased abundance of malondialdehyde-low density lipoprotein, mouse, in Liver (PMID 22407844)
- [[the compound co-treated with Lipopolysaccharides] results in increased lipoprotein oxidation] which results in increased abundance of malondialdehyde-low density lipoprotein, mouse, in Plasma (PMID 22407844)
- the compound results in increased necrotic cell death, in Liver (PMID 31470032)
- TBXA2R protein affects the reaction [the compound results in increased necrotic cell death], in Liver (PMID 31470032)
- the compound results in increased negative regulation of cell population proliferation, in Liver, Capillaries, Endothelial Cells, Cells, Cultured (PMID 33122006)
- F3 protein promotes the reaction [[the compound co-treated with Lipopolysaccharides] results in increased negative regulation of platelet formation], in Blood (PMID 22407844)
- [the compound co-treated with Lipopolysaccharides] results in increased negative regulation of platelet formation, in Blood (PMID 22407844)
- the compound results in increased negative regulation of platelet formation, in Liver (PMID 33122006)
- romiplostim inhibits the reaction [the compound results in increased negative regulation of platelet formation], in Blood (PMID 33122006)
- THPO protein inhibits the reaction [the compound results in increased negative regulation of platelet formation], in Liver (PMID 33122006)
- [the compound co-treated with Lipopolysaccharides] results in increased nuclear fragmentation involved in apoptotic nuclear change, in Liver (PMID 22407844)
- F3 protein promotes the reaction [[the compound co-treated with Lipopolysaccharides] results in increased positive regulation of cell population proliferation], in Erythrocytes (PMID 22407844)
- [the compound co-treated with Lipopolysaccharides] results in increased positive regulation of cell population proliferation, in Erythrocytes (PMID 22407844)
- [the compound co-treated with Lipopolysaccharides] results in increased positive regulation of cellular extravasation, in Liver, Leukocytes (PMID 22407844)
- the compound results in increased positive regulation of necrotic cell death, in Liver, Hepatocytes (PMID 31504964)
- TLR4 gene mutant form inhibits the reaction [the compound results in increased positive regulation of necrotic cell death], in Liver, Hepatocytes (PMID 31504964)
- the compound results in increased positive regulation of platelet activation, in Liver (PMID 33122006)
- romiplostim promotes the reaction [the compound results in increased positive regulation of platelet activation], in Liver (PMID 33122006)
- THPO protein promotes the reaction [the compound results in increased positive regulation of platelet activation], in Liver (PMID 33122006)
- liquiritigenin inhibits the reaction [the compound results in increased positive regulation of reactive oxygen species biosynthetic process], in Liver (PMID 29908794)
- liquiritin inhibits the reaction [the compound results in increased positive regulation of reactive oxygen species biosynthetic process], in Liver (PMID 29908794)
- the compound results in increased positive regulation of reactive oxygen species biosynthetic process, in Liver (PMID 29908794)
- NFE2L2 gene mutant form inhibits the reaction [liquiritigenin inhibits the reaction [the compound results in increased positive regulation of reactive oxygen species biosynthetic process]], in Liver (PMID 29908794)
- NFE2L2 gene mutant form inhibits the reaction [liquiritin inhibits the reaction [the compound results in increased positive regulation of reactive oxygen species biosynthetic process]], in Liver (PMID 29908794)
- NFE2L2 gene mutant form promotes the reaction [the compound results in increased positive regulation of reactive oxygen species biosynthetic process], in Liver (PMID 29908794)
- the compound affects protein modification process, in Liver (PMID 28095673)
- the compound results in increased protein modification process, in Serum (PMID 33033841)
- the compound results in increased protein modification process, in Liver (PMID 33033841)
- the compound results in increased protein modification process, in Lung (PMID 33033841)
- POR protein affects the reaction [the compound results in increased protein modification process], in Serum (PMID 33033841)
- POR protein affects the reaction [the compound results in increased protein modification process], in Liver (PMID 33033841)
- POR protein affects the reaction [the compound results in increased protein modification process], in Lung (PMID 33033841)
- [TBXA2R protein affects response to xenobiotic stimulus] which affects the susceptibility to the compound, in Liver (PMID 31470032)

Compound: Monocrotaline (MeSH D016686)
